# Dpp4
Organism: Rattus norvegicus
Protein name: Dipeptidyl peptidase 4

Ligands in cell-cell communication lists:
1. Ada (Adenosine deaminase): listed by ConnectomeDB2025; inferred from the human pair; PMID 15213224
2. Ccl5 (C-C motif chemokine 5): listed by ConnectomeDB2025; inferred from the human pair; PMID 9516414
3. Fn1 (Fibronectin): listed by ConnectomeDB2025; PMID 12716896